hexaprenyl diphosphate biosynthesis (MetaCyc pathway)

1 reaction in ModelSEED biochemistry, ordered through shared intermediates.

1. 3 Isopentenyldiphosphate + Farnesyldiphosphate => 3 PPi + all-trans-Hexaprenyl diphosphate
  (2E,6E)-farnesyl-diphosphate:isopentenyl-diphosphate farnesyltranstransferase (adding 3 isopentenyl units), rxn13477; EC 2.5.1.83

Classes: Demethylmenaquinol-6 Biosynthesis; Demethylmenaquinol Biosynthesis; Polyprenyl Biosynthesis; Menaquinol Biosynthesis; Quinol and Quinone Biosynthesis; Cofactor, Prosthetic Group, Electron Carrier, and Vitamin Biosynthesis

Contained in: superpathway of demethylmenaquinol-6 biosynthesis II; superpathway of demethylmenaquinol-6 biosynthesis I; superpathway of menaquinol-6 biosynthesis I